Organism: Bacillus subtilis 168
Source: SubtiWiki functional category

Genes and their functions:
- acoA (BSU_08060): acetoin utilization
   product: acetoin dehydrogenase E1 component (TPP-dependent alpha subunit)
   cofactors: TPP [PMID 35988322]
   localization: cytoplasm (homogeneous) [PMID 16479537]
- acoB (BSU_08070): acetoin utilization
   product: acetoin dehydrogenase E1 component (TPP-dependent beta subunit)
   localization: Membrane-proximal (Spotty) [PMID 16479537]
- acoC (BSU_08080): acetoin utilization
   product: acetoin dehydrogenase E2 component (dihydrolipoamide acetyltransferase)
   EC: 2.3.1.12
   reaction: (R)-N6-dihydrolipoyl-L-lysyl-[protein] + acetyl-CoA => (R)-N6-(S8-acetyldihydrolipoyl)-L-lysyl-[protein] + CoA (according to UniProt)
   cofactors: lipoic acid
   localization: Membrane-proximal (Spotty) [PMID 16479537]
- acoL (BSU_08090): acetoin utilization
   product: acetoin dehydrogenase E3 component (dihydrolipoamide dehydrogenase)
   EC: 1.8.1.4
   reaction: Protein N6-(dihydrolipoyl)lysine + NAD+ => protein N6-(lipoyl)lysine + NADH (according to UniProt)
   cofactors: FAD (according to UniProt)
   localization: cytoplasm (according to UniProt)
- acoR (BSU_08100): regulation of acetoin utilization
   product: transcriptional activator (for sigL-dependent promoter)

This is the category Utilization of acetoin

Parent categories: Metabolism > Carbon metabolism > Utilization of specific carbon sources
